Carbapenem biosynthesis in Corynebacterium striatum
Subsystem of iCstrKCNa01FB23 (BioModels MODEL2304270005), a genome-scale metabolic model of Corynebacterium striatum. It holds 5 reactions and 4 genes.

reaction | equation | compartment | EC | gene rule | PMID
Acyl Carrier Protein Synthase | Coenzyme A + H2O → 2 H+ + Pantetheine 4'-phosphate + Adenosine 3',5'-bisphosphate | cytosol | 3.6.1.- | WP_086892230 | -
Glutamate 5-kinase | ATP + L-Glutamate → ADP + L-Glutamate 5-phosphate | cytosol | 2.7.2.11 | WP_086890888 | -
Glutamate-5-semialdehyde dehydrogenase | L-Glutamate 5-phosphate + H+ + Nicotinamide adenine dinucleotide phosphate - reduced → L-Glutamate 5-semialdehyde + Nicotinamide adenine dinucleotide phosphate + Phosphate | cytosol | 1.2.1.41 | WP_086890893 | -
L-glutamate 5-semialdehyde dehydratase (spontaneous) | L-Glutamate 5-semialdehyde → 1-Pyrroline-5-carboxylate + H+ + H2O | cytosol | - | none (spontaneous) | -
Proline dehydrogenase | Flavin adenine dinucleotide oxidized + L-Proline → 1-Pyrroline-5-carboxylate + Flavin adenine dinucleotide reduced + H+ | cytosol | 1.5.99.8 | WP_086890632 | -